iAM_Pf480: Urea cycle/amino group metabolism
Organism: Plasmodium falciparum 3D7
2 reactions and 2 genes.
The model file names no subsystems; reactions are grouped by the subsystem or pathway that their identifiers have in BiGG, VMH, KEGG or MetaCyc, so a group may be only a fragment of its pathway.

1. Arginase (ARGN), EC 3.5.3.1
   L-Arginine + H2O → Ornithine + Urea  (cytosol)
   Genes: PF3D7_0906500
   Rhea 20572, 20569; KEGG R00551; MetaNetX MNXR95945

2. Spermine synthase (SPRMS), EC 2.5.1.22, 2.5.1.16
   S-Adenosylmethioninamine + Spermidine → 5-Methylthioadenosine + H+ + Spermine  (cytosol)
   Genes: SPDS
   Rhea 19976, 19973; KEGG R02869; MetaNetX MNXR96042

Genes: PF3D7_0906500, SPDS